Regulon: NmlR regulon
Organism: Lactococcus lactis subsp. lactis Il1403
Source: RegPrecise 3
Regulator type: Transcription factor
Regulation mode: activator
Size: 6 genes in 2 operons
Method: comparative genomics reconstruction; positions are relative to the first gene's start codon
Biological process: Carbonyl stress response
Effector: Methylglyoxal; Formaldehyde; Nitric oxide
Regulator family: MerR
Regulator locus tag: L0246
Regulog: NmlR - Streptococcaceae

Regulated operons:
Operon ypiA-yphK-yphJ-yphI-yphH
  Site: AGTTGACTTGAAGTGAACT at -65 (score 6.5)
  ypiA (L179660): Short chain dehydrogenase
  yphK (L179277): hypothetical protein
  yphJ (L178933): 4-carboxymuconolactone decarboxylase (EC 4.1.1.44)
  yphI (L178621): hypothetical protein
  yphH (L178204): Hypothetical protein
Operon nmlR
  Site: TATTGACTTAAAGTTCACT at -39 (score 5.6)
  nmlR (L0246): Carbonyl stress response transcriptional regulator, MerR family
